# Tapasin-ERp57 complex
Organism: Mus musculus
Complex Portal accession: CPX-531
Assembly: Heterodimer

Role in the assembly of the heavy-chain-beta2-microglobulin dimers of the MHC class I molecules that fold with eight to ten residue peptides in the endoplasmic reticulum. Final assembly and peptide binding take place within the peptide-loading complex (PLC), where the heterodimers undergo peptide editing. The complex seems to be required for the inhibition of the reduction of the disulfide bonds of the heavy chains and the assembly and stabilization of the PLC, suggesting Pdia3/ERp57 may play a structural role rather than a catalytic one.

Properties: Pdia3 contains four thioredoxin-like domains. The first of these has a Cys-Gly-His-Cys active site motif (residues 57-60) that interacts with a long loop in the beta-barrel portion of the Tapbp N-terminal domain. There is a covalent bond between Cys-118 in this loop and Cys-57 in the Pdia3 catalytic motif. The fourth domain of Pdia3 (residues 406-409) forms an interface in the Ig-like portion of the Tapbp N-terminus. Thus, in the crystal structure both Pdia3 active sites are engaged in contacts with Tapbp and inaccessible to the MHC class I molecule and may not exhibit redox activity.

Gene Ontology: peptide antigen binding (GO:0042605); peptide antigen assembly with MHC class I protein complex (GO:0002502); Tapasin-ERp57 complex (GO:0061779)

Components:
Pdia3 (Protein disulfide-isomerase A3, UniProt P27773), 1 copy
Tapbp (Tapasin, UniProt Q9R233), 1 copy

EC: 5.3.4.1
Evidence: biological system reconstruction evidence based on orthology evidence used in manual assertion (ECO:0005544)
References: PMID 14732712